Ethinyl Estradiol
Bos taurus, Comparative Toxicogenomics Database, MeSH D004997

Interactions in context:
- Ethinyl Estradiol promotes the reaction [[LPO protein co-treated with Hydrogen Peroxide] results in increased oxidation of NAD] (PMID 16944280)
- [LPO protein co-treated with Hydrogen Peroxide] affects the oxidation of Ethinyl Estradiol (PMID 16944280)
